Pathway: fatty acid biosynthesis
Organism: Staphylococcus epidermidis (strain ATCC 35984 / DSM 28319 / BCRC 17069 / CCUG 31568 / BM 3577 / RP62A)

Class: Lipid metabolism

Member: Acyl carrier protein, gene acpP (SERP0798), UniProt Q5HPV9
  Location: Cytoplasm
  Function: Carrier of the growing fatty acid chain in fatty acid biosynthesis.
  Evidence for the pathway: by sequence model
Member: 3-oxoacyl-[acyl-carrier-protein] reductase FabG, gene fabG (SERP0797), UniProt Q5HPW0, EC 1.1.1.100
  a (3R)-hydroxyacyl-[ACP] + NADP(+) = a 3-oxoacyl-[ACP] + NADPH + H(+) [RHEA:17397]
  Function: Catalyzes the NADPH-dependent reduction of beta-ketoacyl-ACP substrates to beta-hydroxyacyl-ACP products, the first reductive step in the elongation cycle of fatty acid biosynthesis.
Member: Beta-ketoacyl-[acyl-carrier-protein] synthase III, gene fabH (SERP0567), UniProt Q5HQI2, EC 2.3.1.180
  malonyl-[ACP] + acetyl-CoA + H(+) = 3-oxobutanoyl-[ACP] + CO2 + CoA [RHEA:12080]
  Location: Cytoplasm
  Function: Catalyzes the condensation reaction of fatty acid synthesis by the addition to an acyl acceptor of two carbons from malonyl-ACP. Catalyzes the first condensation reaction which initiates fatty acid synthesis and may therefore play a role in governing the total rate of fatty acid production. Possesses both acetoacetyl-ACP synthase and acetyl transacylase activities. Its substrate specificity determines the biosynthesis of branched-chain and/or straight-chain of fatty acids.
  Evidence for the pathway: by sequence model
